# methanogen homoaconitase
EC 4.2.1.114
Class: Lyases > Carbon-oxygen lyases > Hydro-lyases
Systematic name: (R)-2-hydroxybutane-1,2,4-tricarboxylate hydro-lyase [(1R,2S)-1-hydroxybutane-1,2,4-tricarboxylate-forming]
Also called: methanogen HACN

[Reaction]
* (R)-2-hydroxybutane-1,2,4-tricarboxylate = (1R,2S)-1-hydroxybutane-1,2,4-tricarboxylate (overall reaction)
* (1a) (R)-2-hydroxybutane-1,2,4-tricarboxylate = (Z)-but-1-ene-1,2,4-tricarboxylate + H2O
* (1b) (Z)-but-1-ene-1,2,4-tricarboxylate + H2O = (1R,2S)-1-hydroxybutane-1,2,4-tricarboxylate

[Reactions in KEGG]
* (R)-(Homo)2-citrate <=> (-)-threo-Iso(homo)2-citrate (R10391)
* (R)-(Homo)2-citrate <=> cis-(Homo)2-aconitate + H2O (R10392)
* cis-(Homo)2-aconitate + H2O <=> (-)-threo-Iso(homo)2-citrate (R10393)
* (R)-(Homo)3-citrate <=> (-)-threo-Iso(homo)3-citrate (R10394)
* (R)-(Homo)3-citrate <=> cis-(Homo)3-aconitate + H2O (R10395)
* cis-(Homo)3-aconitate + H2O <=> (-)-threo-Iso(homo)3-citrate (R10396)
* (R)-2-Hydroxybutane-1,2,4-tricarboxylate <=> Homoisocitrate (R09720)
* (R)-2-Hydroxybutane-1,2,4-tricarboxylate <=> (Z)-But-1-ene-1,2,4-tricarboxylate + H2O (R03444)
* Homoisocitrate <=> (Z)-But-1-ene-1,2,4-tricarboxylate + H2O (R04371)

[Substrates]
* (R)-2-hydroxybutane-1,2,4-tricarboxylate; (Z)-but-1-ene-1,2,4-tricarboxylate; H2O

[Products]
* (1R,2S)-1-hydroxybutane-1,2,4-tricarboxylate; (Z)-but-1-ene-1,2,4-tricarboxylate; H2O

[Pathways]
* Lysine biosynthesis (map00300)
* Methane metabolism (map00680)
* Metabolic pathways (map01100)
* Biosynthesis of secondary metabolites (map01110)
* Microbial metabolism in diverse environments (map01120)

[Comment]
* This enzyme catalyses several reactions in the pathway of coenzyme-B biosynthesis in methanogenic archaea. Requires a [4Fe-4S] cluster for activity. In contrast to EC 4.2.1.36, homoaconitate hydratase, this enzyme can catalyse both the dehydration of (R)-homocitrate to form cis-homoaconitate and the subsequent hydration reaction that forms homoisocitrate. In addition to cis-homoaconitate, the enzyme can also catalyse the hydration of the physiological substrates dihomoaconitate and trihomoaconitate as well as the non-physiological substrate tetrahomoaconitate. cis-Aconitate and threo-DL-isocitrate cannot act as substrates, and (S)-homocitrate and trans-homoaconitate act as inhibitors of the enzyme.

[Orthologs]
* methanogen homoaconitase small subunit (aksE, K16793)
* methanogen homoaconitase large subunit (aksD, K16792)

[History]
* EC 4.2.1.114 created 2009

[References]
* Drevland RM et al. Methanogen homoaconitase catalyzes both hydrolyase reactions in coenzyme B biosynthesis. J Biol Chem 283:28888-96 (2008) PMID:18765671
